sulfoacetaldehyde + NAD(+) + CoA = sulfoacetyl-CoA + NADH + H(+)
Rhea reaction RHEA:76679

Left side:
- sulfoacetaldehyde [sulfonatoacetaldehyde]: CHEBI:58246; formula C2H3O4S, charge -1; SMILES O=CCS(=O)(=O)[O-]
- NAD(+) [NAD(1−)]: CHEBI:57540; formula C21H26N7O14P2, charge -1; SMILES NC(=O)c1ccc[n+]([C@@H]2O[C@H](COP(=O)([O-])OP(=O)([O-])OC[C@H]3O[C@@H](n4cnc5c(N)ncnc54)[C@H](O)[C@@H]3O)[C@@H](O)[C@H]2O)c1
- CoA [coenzyme A(4−)]: CHEBI:57287; formula C21H32N7O16P3S, charge -4; SMILES CC(C)(COP(=O)([O-])OP(=O)([O-])OC[C@H]1O[C@@H](n2cnc3c(N)ncnc32)[C@H](O)[C@@H]1OP(=O)([O-])[O-])[C@@H](O)C(=O)NCCC(=O)NCCS
Right side:
- sulfoacetyl-CoA [sulfoacetyl-CoA(5−)]: CHEBI:61994; formula C23H33N7O20P3S2, charge -5; SMILES CC(C)(COP(=O)([O-])OP(=O)([O-])OC[C@H]1O[C@@H](n2cnc3c(N)ncnc32)[C@H](O)[C@@H]1OP(=O)([O-])[O-])[C@@H](O)C(=O)NCCC(=O)NCCSC(=O)CS(=O)(=O)[O-]
- NADH [NADH(2−)]: CHEBI:57945; formula C21H27N7O14P2, charge -2; SMILES NC(=O)C1=CN([C@@H]2O[C@H](COP(=O)([O-])OP(=O)([O-])OC[C@H]3O[C@@H](n4cnc5c(N)ncnc54)[C@H](O)[C@@H]3O)[C@@H](O)[C@H]2O)C=CC1
- H(+) [hydron]: CHEBI:15378; formula H, charge 1; SMILES [H+]
Reaction SMILES (left to right): [H]C(=O)CS(=O)(=O)[O-].NC(=O)C1=CC=C[N+]([C@@H]2O[C@H](COP(=O)([O-])OP(=O)([O-])OC[C@H]3O[C@@H](N4C=NC5=C4N=CN=C5N)[C@H](O)[C@@H]3O)[C@@H](O)[C@H]2O)=C1.CC(C)(COP(=O)([O-])OP(=O)([O-])OC[C@H]1O[C@@H](N2C=NC3=C2N=CN=C3N)[C@H](O)[C@@H]1OP(=O)([O-])[O-])[C@@H](O)C(=O)NCCC(=O)NCCS>>CC(C)(COP(=O)([O-])OP(=O)([O-])OC[C@H]1O[C@@H](N2C=NC3=C2N=CN=C3N)[C@H](O)[C@@H]1OP(=O)([O-])[O-])[C@@H](O)C(=O)NCCC(=O)NCCSC(=O)CS(=O)(=O)[O-].NC(=O)C1=CN([C@@H]2O[C@H](COP(=O)([O-])OP(=O)([O-])OC[C@H]3O[C@@H](N4C=NC5=C4N=CN=C5N)[C@H](O)[C@@H]3O)[C@@H](O)[C@H]2O)C=CC1.[H+]
Status: approved, chemically balanced.

Enzymes curated in Swiss-Prot (1 proteins, 1 organisms):
- Acholeplasma sp: sqwD, Sulfoacetaldehyde dehydrogenase (A0A3A6N9T6; physiological direction left-to-right; experimental; PMID:37404184)

Literature: PMID:37404184
